A mathematical model

Component Casp8
  values: Casp8 = 0 micromolar, Casp8Bid = 0 micromolar
  J_f0 = k_f0 * Casp8Bid
  J_Casp8 = (-u) * Casp8
  J_0 = k_10 * Casp8 * Bid - k_00 * Casp8Bid
  r_20NO = k_20NO * FeLnNO * Casp8
  d(Casp8)/dtime = -J_0 + J_f0 + J_Casp8 - r_19NO - r_20NO
  d(Casp8Bid)/dtime = J_0 - J_f0
Component Apaf_1
  values: Apaf_1 = 0.004 micromolar
  J_Apaf_1 = P_Apaf_1 - u * Apaf_1
  J_1 = k_11 * Cytc * Apaf_1 - k_01 * CytcApaf_1
  d(Apaf_1)/dtime = -J_1 + J_Apaf_1
Component CytcApaf_1
  values: CytcApaf_1 = 0 micromolar
  J_1b = k_11b * CytcApaf_1^p - k_01b * Apop
  d(CytcApaf_1)/dtime = J_1 - 7 * J_1b
Component Cytc
  values: Cytc = 0 micromolar
  J_Cytc = (-u) * Cytc
  PTPC_act = PTPC_0 - PTPC
  d(Cytc)/dtime = J_14 - J_1 + J_Cytc + k_1 * PTPC_act * Cytc_mito
Component Cytc_mito
  values: Cytc_mito = 0.004 micromolar
  J_Cytc_mito = P_Cytc_mito - u * Cytc_mito
  J_14 = k14 * Bax_2 * Cytc_mito
  d(Cytc_mito)/dtime = -J_14 + J_Cytc_mito
Component Bax_2
  values: Bax_2 = 0 micromolar
  J_Bax_2 = (-u) * Bax_2
  d(Bax_2)/dtime = J_12b + J_Bax_2
Component tBid_mito
  values: tBid_mito = 0 micromolar
  J_tBid_mito = (-u) * tBid_mito
  J_12a = k12a * tBid_mito * Bax
  d(tBid_mito)/dtime = J_11 - J_12a + J_tBid_mito
Component tBid
  values: tBid = 0 micromolar
  J_11 = k11 * tBid
  J_tBid = (-u) * tBid
  d(tBid)/dtime = J_f0 + J_f8 - J_11 + J_12b + J_tBid
Component tBidBax
  values: tBidBax = 0 micromolar
  J_tBidBax = (-u) * tBidBax
  J_12b = k12b * tBidBax * Bax
  d(tBidBax)/dtime = J_12a - J_12b + J_tBidBax
Component Bax
  values: Bax = 0.004 micromolar
  P_Bax = P_oBax * (1 + p53^4 / (p53^4 + p53_thresh^4))
  J_Bax = P_Bax - u_Bax * Bax
  J_13 = k13 * Bcl_2 * Bax
  d(Bax)/dtime = -J_12a - J_12b - J_13 + J_Bax
Component Bcl_2
  values: Bcl_2 = 0.004 micromolar
  P_Bcl_2 = P_oBcl_2 * p53_thresh^4 / (p53^4 + p53_thresh^4)
  J_9 = k_19 * Casp3 * Bcl_2 - k_09 * Casp3Bcl_2
  J_Bcl_2 = P_Bcl_2 - u_Bcl_2 * Bcl_2
  d(Bcl_2)/dtime = -J_9 - J_13 + J_Bcl_2
Component Casp3Bcl_2
  values: Casp3Bcl_2 = 0 micromolar
  J_f9 = k_f9 * Casp3Bcl_2
  d(Casp3Bcl_2)/dtime = J_9 - J_f9
Component Casp3Bid
  values: Casp3Bid = 0 micromolar
  J_8 = k_18 * Casp3 * Bid - k_08 * Casp3Bid
  J_f8 = k_f8 * Casp3Bid
  d(Casp3Bid)/dtime = J_8 - J_f8
Component Bid
  values: Bid = 0.004 micromolar
  J_Bid = P_Bid - u * Bid
  d(Bid)/dtime = -J_0 - J_8 + J_Bid
Component Casp3
  values: Casp3 = 0 micromolar, Casp3IAP = 0 micromolar
  J_Casp3 = (-u) * Casp3
  J_7 = k_17 * Casp3 * IAP - k_07 * Casp3IAP
  d(Casp3IAP)/dtime = J_7
  d(Casp3)/dtime = J_f6 + J_f6b - J_7 - J_8 + J_f8 - J_9 + J_f9 + J_Casp3 - r_22NO
Component Apop
  values: Apop = 0 micromolar
  d(Apop)/dtime = J_1b - J_2 + J_4b
Component Pro9
  values: Pro9 = 0.004 micromolar, ApopPro9 = 0 micromolar
  J_Pro9 = P_Pro9 - u * Pro9
  J_2 = k_12 * Apop * Pro9 - k_02 * ApopPro9
  J_3 = k_13 * ApopPro9 * Pro9 - k_03 * ApopPro9_2
  d(Pro9)/dtime = -J_2 - J_3 + J_Pro9
  d(ApopPro9)/dtime = J_2 - J_3
Component ApopPro9_2
  values: ApopPro9_2 = 0 micromolar
  J_f3 = k_f3 * ApopPro9_2
  d(ApopPro9_2)/dtime = J_3 - J_f3
Component ApopCasp9_2Pro3
  values: ApopCasp9_2Pro3 = 0 micromolar
  J_6b = k_16b * ApopCasp9_2 * Pro3 - k_06b * ApopCasp9_2Pro3
  J_f6b = k_f6b * ApopCasp9_2Pro3
  d(ApopCasp9_2Pro3)/dtime = J_6b - J_f6b
Component Casp9Pro3
  values: Casp9Pro3 = 0 micromolar
  J_f6 = k_f6 * Casp9Pro3
  d(Casp9Pro3)/dtime = J_6 - J_f6
Component Pro3
  values: Pro3 = 0.004 micromolar
  J_6 = k_16 * Casp9 * Pro3 - k_06 * Casp9Pro3
  J_Pro3 = P_Pro3 - u * Pro3
  d(Pro3)/dtime = -J_6 - J_6b + J_Pro3
Component IAP
  values: IAP = 0.004 micromolar, Casp9IAP = 0 micromolar, ApopCasp9IAP = 0 micromolar, ApopCasp9_2IAP = 0 micromolar
  J_5 = k_15 * Casp9 * IAP - k_05 * Casp9IAP
  J_5b = k_15b * ApopCasp9 * IAP - k_05b * ApopCasp9IAP
  J_5c = k_15c * ApopCasp9_2 * IAP - k_05c * ApopCasp9_2IAP
  J_IAP = P_IAP - u * IAP
  d(Casp9IAP)/dtime = J_5
  d(ApopCasp9IAP)/dtime = J_5b
  d(ApopCasp9_2IAP)/dtime = J_5c
  d(IAP)/dtime = -J_5 - J_5b - J_5c - J_7 + J_IAP
Component ApopCasp9
  values: ApopCasp9 = 0 micromolar
  J_4 = k_14 * ApopCasp9_2 - k_04 * ApopCasp9 * Casp9
  J_4b = k_14b * ApopCasp9 - k_04b * Apop * Casp9
  d(ApopCasp9)/dtime = J_4 - J_4b - J_5b
Component Casp9
  values: Casp9 = 0 micromolar
  J_Casp9 = (-u) * Casp9
  d(Casp9)/dtime = J_4 + J_4b - J_5 - J_6 + J_f6 + J_Casp9 - r_21NO
Component ApopCasp9_2
  values: ApopCasp9_2 = 0 micromolar
  d(ApopCasp9_2)/dtime = J_f3 - J_4 - J_5c - J_6b + J_f6b
Component NO
  values: NO = 0 micromolar, O_2 = 35 micromolar, NO_2 = 0 micromolar, CcOX = 0.1 micromolar
  r_1NO = k_1NO
  r_4NO = k_4NO * NO * O_2m
  r_12aNO = k_12aNO * NO^2 * O_2
  r_12bNOp = k_12bNOp * NO_2 * NO
  r_12bNOm = k_12bNOm * N2O3
  r_14NO = k_14NO * GSNO
  r_15NO = k_15NO * CcOX * NO
  r_16NO = k_16NO * FeLn * NO
  d(NO)/dtime = r_1NO - r_4NO - 2 * r_12aNO - r_12bNOp + r_12bNOm + r_14NO - r_15NO - r_16NO
  d(CcOX)/dtime = -r_15NO
  d(NO_2)/dtime = 2 * r_12aNO - r_12bNOp + r_12bNOm
Component O_2m
  values: O_2m = 35 micromolar, SOD = 10 micromolar
  r_2NO = k_2NO
  r_5NO = k_5NO * SOD * O_2m
  r_10NO = k_10NO * GSNO^2 * O_2m
  d(O_2m)/dtime = r_2NO - r_4NO - r_5NO - r_10NO
Component ONOO_m
  values: ONOO_m = 0 micromolar, GPX = 5.8 micromolar, CO_2 = 1000 micromolar, Cyt_c = 400 micromolar
  r_6NO = k_6NO * ONOO_m * GSH
  r_7NO = k_7NO * ONOO_m * GPX
  r_8NO = k_8NO * ONOO_m * CO_2
  r_9NO = k_9NO * ONOO_m * Cyt_c
  r_18NO = k_18NO * ONOO_m * PTPC
  d(ONOO_m)/dtime = r_4NO - r_6NO - r_7NO - r_8NO - r_9NO - r_18NO
Component GSH
  values: GSH = 10000 micromolar
  GSSG = (GSH_0 - GSH - GSNO) / 2
  r_11NO = k_11NO * N2O3 * GSH
  r_m = v_m * GSSG / (k_m + GSSG)
  r_17NO = k_17NO * FeLnNO * GSH
  d(GSH)/dtime = -r_6NO - r_11NO + 2 * r_m - r_17NO
Component GSNO
  values: GSNO = 0 micromolar
  d(GSNO)/dtime = r_6NO - 2 * r_10NO + r_11NO - r_14NO + r_17NO
Component N2O3
  values: N2O3 = 0 micromolar
  r_13NO = k_13NO * N2O3
  d(N2O3)/dtime = -r_11NO + r_12bNOp - r_12bNOm - r_13NO - r_19NO
Component FeLn
  values: FeLn = 0.05 micromolar, FeLnNO = 0 micromolar
  r_21NO = k_21NO * FeLnNO * Casp9
  r_22NO = k_22NO * FeLnNO * Casp3
  d(FeLn)/dtime = -r_16NO + r_17NO + r_20NO + r_21NO + r_22NO
  d(FeLnNO)/dtime = r_16NO - r_17NO - r_20NO - r_21NO - r_22NO
Component PTPC
  values: PTPC = 0 micromolar
  r_19NO = k_19NO * N2O3 * Casp8
  d(PTPC)/dtime = -r_19NO
Component model_constant
  values: k_10 = 10 second order rate constant, k_f0 = 0.1 first order rate constant, k_01 = 0.5 first order rate constant, k_01b = 0.5 first order rate constant, k_02 = 0.5 first order rate constant, k_03 = 0.5 first order rate constant, k_14 = 5 first order rate constant, k_14b = 5 first order rate constant, k_15 = 5 second order rate constant, k_15b = 5 second order rate constant, k_15c = 5 second order rate constant, k_16 = 10 second order rate constant, k_f6 = 0.001 first order rate constant, k_06b = 0.5 first order rate constant, k_17 = 5 second order rate constant, k_18 = 10 second order rate constant, k_f8 = 0.1 first order rate constant, k_09 = 0.5 first order rate constant, k11 = 10 first order rate constant, k12b = 10 second order rate constant, k14 = 10 second order rate constant, k_00 = 0.5 first order rate constant, k_11 = 5 second order rate constant, k_11b = 50000 rate, k_12 = 10 second order rate constant, k_13 = 10 second order rate constant, k_f3 = 0.1 first order rate constant, k_04 = 0.5 second order rate constant, k_04b = 0.5 second order rate constant, k_05 = 0.0035 first order rate constant, k_05b = 0.0035 first order rate constant, k_05c = 0.0035 first order rate constant, k_06 = 0.5 first order rate constant, k_16b = 10 second order rate constant, k_f6b = 0.1 first order rate constant, k_07 = 0.0035 first order rate constant, k_08 = 0.5 first order rate constant, k_19 = 10 second order rate constant, k_f9 = 0.1 first order rate constant, k12a = 10 second order rate constant, k13 = 10 second order rate constant, p53_thresh = 0.004 micromolar, u = 0.006 first order rate constant, u_Bax = 0.006 first order rate constant, u_Bcl_2 = 0.006 first order rate constant, P_Apaf_1 = 0.0003 flux, P_IAP = 3e-05 flux, P_Pro3 = 0.0003 flux, P_Pro9 = 0.0003 flux, P_Bid = 3e-05 flux, P_oBcl_2 = 8e-05 flux, P_oBax = 3e-05 flux, P_Cytc_mito = 0.0003 flux, p53 = 0.0066 micromolar, k_1NO = 1 flux, k_2NO = 0.1 flux, k_4NO = 6700 second order rate constant, k_5NO = 2400 second order rate constant, k_6NO = 0.00135 second order rate constant, k_7NO = 2 second order rate constant, k_8NO = 0.058 second order rate constant, k_9NO = 0.025 second order rate constant, k_10NO = 0.0006 rate2, k_11NO = 66 second order rate constant, k_12aNO = 6e-06 rate2, k_12bNOm = 81000 first order rate constant, k_12bNOp = 1100 second order rate constant, k_13NO = 1600 first order rate constant, v_m = 320 flux, k_m = 50 micromolar, k_14NO = 0.0002 first order rate constant, k_15NO = 100 second order rate constant, k_16NO = 1.21 second order rate constant, k_17NO = 66 second order rate constant, k_17bNO = 0.0002 second order rate constant, FeLn_0 = 0.05 micromolar, GSH_0 = 10000 micromolar, k_18NO = 1 second order rate constant, k_19NO = 10 second order rate constant, k_20NO = 66 second order rate constant, k_21NO = 66 second order rate constant, k_22NO = 66 second order rate constant, k_1 = 1 second order rate constant, PTPC_0 = 0 micromolar, p = 4

This is Model Status (CellML model, repository ModelEngineering/ExplorerSB).

Publication: PMID 18509469

This CellML model describes Model III in the published paper, and is able to reproduce all figures from publication. The units have been checked and are consistent.
ABSTRACT: Despite the establishment of the important role of nitric oxide (NO) on apoptosis, a molecular-level understanding of the origin of its dichotomous pro- and anti-apoptotic effects has been elusive. We propose a new mathematical model for simulating the effects of nitric oxide (NO) on apoptosis. The new model integrates mitochondria-dependent apoptotic pathways with NO-related reactions, to gain insights into the regulatory effect of the reactive NO species N(2)O(3), non-heme iron nitrosyl species (FeL(n)NO), and peroxynitrite (ONOO(-)). The biochemical pathways of apoptosis coupled with NO-related reactions are described by ordinary differential equations using mass-action kinetics. In the absence of NO, the model predicts either cell survival or apoptosis (a bistable behavior) with shifts in the onset time of apoptotic response depending on the strength of extracellular stimuli. Computations demonstrate that the relative concentrations of anti- and pro-apoptotic reactive NO species, and their interplay with glutathione, determine the net anti- or pro-apoptotic effects at long time points. Interestingly, transient effects on apoptosis are also observed in these simulations, the duration of which may reach up to hours, despite the eventual convergence to an anti-apoptotic state. Our computations point to the importance of precise timing of NO production and external stimulation in determining the eventual pro- or anti-apoptotic role of NO.
The original paper is cited below:
Computational Insights on the Competing Effects of Nitric Oxide in Regulating Apoptosis. Elift. Z. Bagci, Yoram Vodovotz et al, 2009, PLoS ONE, 3(5),e2249. PubMed ID: 18509469